Succinate causes cardiomyocyte hypertrophy via GPR91 activation
GPR91: expanding the frontiers of Krebs cycle intermediates. Matheus de Castro Fonseca, et al. Cell Commun Signal. 2016;14:3. PMC4709936, Fig. 5

Succinate causes cardiomyocyte hypertrophy via GPR91 activation. Succinate accumulation in the blood stream reaches the cardiac muscle cells to activate GPR91, consequently triggering at least two separate intracellular signaling pathways. In one pathway, GPR91 stimulates MEK1/2 that phosphorylates ERK1/2. Phosphorylated ERK1/2 is translocated to the nucleus, where it activates transcription of hypertrophic genes. In an alternative pathway, GPR91 activates PLC, which produces inositol-3-phosphate and diacylglycerol. IP3 binds to its receptor, releasing Ca2+ from the sarcoplasmic reticulum to the cytosol. Ca2+ activates CaMKIIδ that moves to the nucleus and phosphorylates HDAC5, which is released from transcription factor MEF2 allowing the transcription of hypertrophic genes
